Organism: Homo sapiens
Location: Cell membrane; Single-pass type I membrane protein; Cell junction; desmosome
General function: Involved in calcium ion binding
Specific function: Component of intercellular desmosome junctions. Involved in the interaction of plaque proteins and intermediate filaments mediating cell-cell adhesion. Coordinates the transition from proliferation to differentiation in hair follicle keratinocytes
Domains: Cadherin (PF00028), Cadherin_C (PF01049)

Associated metabolites:
Calcium

Gene Ontology:
Component: plasma membrane; membrane; cell part
Function: cation binding; calcium ion binding; ion binding; metal ion binding; binding
Process: cellular process; cell adhesion; cell-cell adhesion; homophilic cell adhesion

References:
PMID 15489334, PMID 17924679, PMID 12705872, PMID 12648213, PMID 15191570

Protein: Desmoglein-4 (gene DSG4, UniProt Q86SJ6, HMDBP07661, locus 18q12.1); also called Cadherin family member 13